tris(2-butoxyethyl) phosphate
Danio rerio, Comparative Toxicogenomics Database, MeSH C013320

Tris(2-butoxyethyl) phosphate results in decreased expression of mRNA:
- crhb, gh1, ghra, ghrb, igf1, igf1ra, igf1rb, igf2a, igf2b, igf3, igfbp1a, igfbp1b, igfbp3, igfbp6a, igfbp6b, slc5a5, thraa, thrb, trh, trhrb, tshba, tshr (PMID 28772162)
- adrb2b, ar, cyp24a1, cyp3a65, hsd11b1la, il6, ncoa1, ncoa2, nr3c2, ube2ib (PMID 26562049)
- ache, elavl1a, gap43, gfap, mbpa, shha, syn2a, tuba1b (PMID 27018022)
- gnrh2, gnrhr1, gnrhr2, gnrhr3, gnrhr4 (PMID 27912163)
- cyp11a1.1, cyp17a1, fshb, pomca (PMID 26547027)
- gnrh3, hmgcra, lhb (PMID 27131816)
- vtg4, vtg5 (PMID 24685621)
- dio2 (PMID 30149310)

Tris(2-butoxyethyl) phosphate results in increased expression of mRNA:
- bmal1a, bmal1b, ccnd1, ctnnb1, cxcl8a, dut, esr1, esr2a, hpse, ncoa3, ncoa4, ncor1, pa2g4a, pa2g4b, pgr, pou1f1, ppargc1a, rela, ugt1a1, vtg4, vtg5 (PMID 26562049)
- ar, esr2b, gnrhr1, gnrhr2, gnrhr4, hsd17b1, nr3c1, nr3c2, thraa, thrb, tshr (PMID 26547027)
- cyp11a1.1, cyp17a1, hmgcra, hmgcrb, hsd3b1, vtg1, vtg3 (PMID 27912163)
- cyp19a1a, cyp19a1b, fshb, fshr, gnrh2, star (PMID 27131816)
- dio1, dio2, tg (PMID 28772162)
- vtg2 (PMID 24685621)

Tris(2-butoxyethyl) phosphate results in increased expression of protein:
- abcc2, col28a1a, ddx3xa, ephx1, kpnb1, ktn1, pcca, pgd, pmpca, rpia, rtn1a, sars1, sf3b6, shmt2, spryd4, tnni2b.2, tuba8l2, tufm, vtg1, vtg2, vtg4, vtg5, vtg7 (PMID 24685621)

Tris(2-butoxyethyl) phosphate results in decreased expression of protein:
- aclya, add3a, amy2a, and2, anxa11a, anxa2a, bccip, cki, cyt1l, dhx15, dlat, krt4, mif, myh9a, myl10, ndufab1a, psma6a, psmc6 (PMID 24685621)

Tris(2-butoxyethyl) phosphate affects the expression of mRNA:
- cyp19a1a (PMID 27912163)

Effects on cell and tissue processes:
- tris(2-butoxyethyl) phosphate results in increased apoptotic process, in Tail (PMID 24685621)
- tris(2-butoxyethyl) phosphate results in decreased developmental process, in Embryo, Nonmammalian (PMID 26547027)
- tris(2-butoxyethyl) phosphate results in increased estradiol secretion, in Plasma (PMID 27131816)
- tris(2-butoxyethyl) phosphate affects estrogen biosynthetic process, in Plasma (PMID 27912163)
- tris(2-butoxyethyl) phosphate affects hatching, in Embryo, Nonmammalian, Ovum (PMID 27131816)
- tris(2-butoxyethyl) phosphate results in decreased hatching, in Embryo, Nonmammalian, Ovum (PMID 26547027, 27912163)
- tris(2-butoxyethyl) phosphate results in increased negative regulation of multicellular organism growth, in Body Regions (PMID 30149310)
- tris(2-butoxyethyl) phosphate results in increased negative regulation of multicellular organism growth, in Embryo, Nonmammalian (PMID 28772162)
- tris(2-butoxyethyl) phosphate results in increased negative regulation of thyroid hormone generation, in Serum (PMID 30149310)
- [tris(2-butoxyethyl) phosphate results in increased negative regulation of thyroid hormone generation] which results in decreased secretion of Thyroxine, in Serum (PMID 30149310)
- tris(2-butoxyethyl) phosphate affects oogenesis, in Ovary (PMID 27912163)
- tris(2-butoxyethyl) phosphate results in decreased oogenesis, in Ovum (PMID 27131816)
- tris(2-butoxyethyl) phosphate results in increased positive regulation of thyroid hormone generation, in Embryo, Nonmammalian (PMID 28772162)
- [tris(2-butoxyethyl) phosphate results in increased positive regulation of thyroid hormone generation] which results in increased abundance of Thyroxine, in Embryo, Nonmammalian (PMID 28772162)
- [tris(2-butoxyethyl) phosphate results in increased positive regulation of thyroid hormone generation] which results in increased abundance of Triiodothyronine, in Embryo, Nonmammalian (PMID 28772162)
- tris(2-butoxyethyl) phosphate affects spermatogenesis, in Testis (PMID 27912163)
- tris(2-butoxyethyl) phosphate affects swimming behavior (PMID 27018022)
- tris(2-butoxyethyl) phosphate affects testosterone biosynthetic process, in Plasma (PMID 27912163)
